Szappanos2011_GeneticInteractionNetwork_YeastMetabolism (BioModels MODEL1107190000): Fructose and Mannose Metabolism
Organism: Saccharomyces cerevisiae
6 reactions and 6 genes.

1. fructose 1 phosphate kinase (FRUK), EC 2.7.1.56
   ATP + D Fructose 1 phosphate => ADP + D Fructose 1 6 bisphosphate + H  (cytosol)

2. mannose 1 phosphate guanylyltransferase (MAN1PT), EC 2.7.7.13
   GTP + H + D Mannose 1 phosphate => GDP D mannose + Diphosphate  (cytosol)
   Genes: PSA1

3. phosphomannomutase (PMANM), EC 5.4.2.8
   D Mannose 1 phosphate <=> D Mannose 6 phosphate  (cytosol)
   Genes: SEC53

4. mannose 6 phosphate isomerase (MAN6PI), EC 5.3.1.8
   D Mannose 6 phosphate <=> D Fructose 6 phosphate  (cytosol)
   Genes: PMI40

5. 6 phosphofructo 2 kinase (PFK26), EC 2.7.1.105
   ATP + D Fructose 6 phosphate => ADP + D Fructose 2 6 bisphosphate + H  (cytosol)
   Genes: PFK26 or PFK27

6. Fructose 2 6 bisphosphate 2 phosphatase (FBP26), EC 3.1.3.46
   D Fructose 2 6 bisphosphate + H2O => D Fructose 6 phosphate + Phosphate  (cytosol)
   Genes: FBP26

Genes: FBP26, PSA1, PMI40, PFK26, PFK27, SEC53